KCNAB1 (Homo sapiens): relations recorded in Comparative Toxicogenomics Database
Pathway Commons computed the links between genes from records about chemicals. Many just mean that two genes share a chemical or a treatment in the cited papers.

KCNAB1 has its expression controlled by NOG [PMID 27188386].
KCNAB1 has its state changed by CXCL8 [PMID 25435355, 28238931]; HSPA1A [PMID 25435355, 31730894].
KCNAB1 is affected by 3,3',5,5'-tetrabromobisphenol A [PMID 35321852]; Aflatoxin B2 alpha [PMID 30157460]; CGP 52608 [PMID 28238834]; S-(1,2-dichlorovinyl)-L-cysteine [PMID 35811015]; aflatoxin B1 [PMID 27153756, 30157460]; all-trans-retinoic acid [PMID 21934132]; aristolochic acid A [PMID 33212167]; benzo[a]pyrene [PMID 22316170, 25435355, 27901495, 30157460]; benzo[e]pyrene [PMID 30157460]; bisphenol A [PMID 31601247]; cadmium atom [PMID 35301059]; cisplatin [PMID 27392435]; dioxygen [PMID 26516004]; disodium selenite [PMID 18175754]; dorsomorphin [PMID 27188386]; entinostat [PMID 26272509, 27188386]; fulvestrant [PMID 31601247]; lead diacetate [PMID 22839698]; methapyrilene [PMID 30157460]; nickel atom [PMID 24768652, 25583101]; polychlorobiphenyl [PMID 21334430]; valproic acid [PMID 24383497, 28001369]; zinc protoporphyrin [PMID 22839698].
KCNAB1 is in a complex with RORA.